Caption: The effect of the IDO/Kyn pathway on cancer proliferation, apoptosis, and angiogenesis. MMP-2: Matrix metalloproteinase, NAD: Nicotinamide adenine dinucleotide
Paper: IDO/kynurenine pathway in cancer: possible therapeutic approaches. Eslam E. Abd El-Fattah. J Transl Med. 2022;20:347. PMC9344609, F1
Pathway figure: IDO/kynurenine pathway in cancer: possible therapeutic approaches
